Reaction catalysed:
- 3-dehydro-2,22-dideoxyecdysone + 2 reduced [adrenodoxin] + O2 + 2 H(+) = 3-dehydro-2-deoxyecdysone + 2 oxidized [adrenodoxin] + H2O
Rhea reactions: 2,22-dideoxyecdysone + 2 reduced [adrenodoxin] + O2 + 2 H(+) = 2-deoxyecdysone + 2 oxidized [adrenodoxin] + H2O (RHEA:82055); 3-dehydro-2,22-dideoxyecdysone + 2 reduced [adrenodoxin] + O2 + 2 H(+) = 3-dehydro-2-deoxyecdysone + 2 oxidized [adrenodoxin] + H2O (RHEA:83295); 3-dehydro-2,22,25-deoxyecdysone + 2 reduced [adrenodoxin] + O2 + 2 H(+) = 2,25-dideoxy-3-dehydroecdysone + 2 oxidized [adrenodoxin] + H2O (RHEA:83299)
Cofactors recorded on its proteins: heme (1)
Pathways recorded on its proteins:
- Steroid biosynthesis; ecdysteroid biosynthesis (1)

Swiss-Prot proteins (1 in 1 organisms):
- Drosophila melanogaster (Fruit fly): dib (Q9NGX9)

This is EC 1.14.15.44, 3-dehydro-2,22-dideoxyecdysone 22-hydroxylase.
Other names: CYP302A1
Class: Oxidoreductases (EC 1.-.-.-) > Acting on paired donors, with incorporation or reduction of molecular oxygen. The oxygen incorporated need not be derived from O2 (EC 1.14.-.-) > With reduced iron-sulfur protein as one donor, and incorporation of one atom of oxygen (EC 1.14.15.-)
Comments:
- This cytochrome P450 (heme-thiolate) monooxygenase catalyzes the second of three sequential hydroxylation reactions that occur during the biosynthesis of 20-hydroxyecdysone, the major molting hormone of arthropods.
- The enzyme also acts on 3-dehydro-2,22,25-deoxyecdysone and 2,22-dideoxyecdysone.
